Adenosylcobalamin biosynthesis in Janthinobacterium sp. (strain Marseille) (Minibacterium massiliensis)

Class: Cofactor biosynthesis

Member: Cobyric acid synthase, gene cobQ (mma_1101), UniProt A6SWZ4
  Function: Catalyzes amidations at positions B, D, E, and G on adenosylcobyrinic A,C-diamide. NH(2) groups are provided by glutamine, and one molecule of ATP is hydrogenolyzed for each amidation.
  Evidence for the pathway: by sequence model
